voltage gated potassium
Organism: Homo sapiens
Source: Almen2009, functional category of intercellular communication
Parent category: ion channel

Members (4):
- KCNE1, KCNE2, KCNE3, KCNE5